Reaction: Benzo[a]pyrene-4,5-oxide (MNXM7104) + H2O (WATER) = (4R,5R)-benzo[a]pyrene-trans-4,5-dihydrodiol (MNXM818626)
Mass and charge balanced.

The same reaction in each source database:
- MetaCyc: benzo[a]pyrene-4,5-oxide + H2O => (4R,5R)-benzo[a]pyrene-trans-4,5-dihydrodiol
- ModelSEED: H2O + Benzo[a]pyrene-4,5-oxide = (4R,5R)-benzo[a]pyrene-trans-4,5-dihydrodiol

Names: microsomal epoxide hydrolase
EC numbers: 3.3.2.9 (microsomal epoxide hydrolase)
Source identifiers: MetaCyc RXN-18933, ModelSEED rxn42012
MetaNetX MNXR184365
